L-826266
organism not stated, Comparative Toxicogenomics Database, MeSH C508710

Interactions in context:
- L-826266 binds to and results in decreased activity of PTGER3 protein (PMID 16360148, 18297109)
